HSD17B3 (Homo sapiens): relations recorded in PathBank
The pairs below are inferred automatically from reactions and complexes. Any citations are for those, not for the pair itself.

HSD17B3 catalyses a step that follows the step catalysed by CA1; GAPDH; LDHA; MDH1; ME1; NADSYN1; NDUFS2; NDUFS3; NDUFS7; NOS3; NQO1; UGDH; XDH.
HSD17B3 catalyses a step that precedes the step catalysed by GAPDH; GPD1; LDHA; MDH1; ME1; MTHFR; NADK; NDUFS2; NDUFS3; NDUFS7; NOS3; NQO1; SOD1; SOD2; SOD3; UGDH; XDH.